 biosynthetic gene cluster from Streptomyces eurocidicus CGMCC 4.1086 (MIBiG BGC0002941)

Organism: Streptomyces eurocidicus CGMCC 4.1086 (NCBI taxon 66423)
Biosynthetic class: PKS, Type II aromatic
Locus: GCF_002891295.1. Evidence linking the locus to the compound: Heterologous expression [doi:10.1021/acs.jafc.2c06928]
Annotation: completeness complete, quality high, entry retired (Invalid locus information GCF_002891295.1; Missing compound name).

References: doi:10.1021/acs.jafc.2c06928